Organisms with evidence: Escherichia coli str. K-12 substr. MG1655, Homo sapiens, Geobacillus stearothermophilus, Saccharomyces cerevisiae, Arabidopsis thaliana, Bacillus subtilis subsp. subtilis str. 168
Source: MetaCyc

Reaction steps:
1. phosphate + thymidine <=> 2-deoxy-α-D-ribose 1-phosphate + thymine (EC 2.4.2.2, 2.4.2.4)
   enzyme: thymidine phosphorylase [Escherichia coli], encoded by deoA (b4382); inhibited by deoxyribose 1-phosphate (mixed), α-D-ribose-1-phosphate (competitive), thymine (noncompetitive); located in cytosol
   enzyme: thymidine phosphorylase [Escherichia coli], encoded by ppnP (b0391); located in cytosol
   enzyme: thymidine phosphorylase [Homo sapiens], encoded by TYMP (P19971); located in extracellular space
   enzyme: thymidine phosphorylase [Geobacillus stearothermophilus], encoded by pdp (P77836)
2. H+ + H2O + 2'-deoxycytidine => 2'-deoxyuridine + ammonium (EC 3.5.4.5)
   enzyme: 2'-deoxycytidine deaminase [Saccharomyces cerevisiae], encoded by CDD1 (YLR245C)
   enzyme: deoxycytidine deaminase [Escherichia coli], encoded by cdd (b2143); cofactors: Zn2+; inhibited by 5-(chloromercuri)cytidine; located in cytosol
   enzyme: deoxycytidine deaminase [Arabidopsis thaliana], encoded by CDA1 (At2g19570); cofactors: Zn2+; inhibited by uridine (competitive), ammonium (competitive), o-phenanthroline
   enzyme: 2'-deoxycytidine deaminase [Homo sapiens], encoded by CDA (P32320)
   enzyme: 2'-deoxycytidine deaminase [Bacillus subtilis], encoded by cdd (BSU25300); cofactors: Zn2+
3. 2'-deoxyuridine + phosphate <=> 2-deoxy-α-D-ribose 1-phosphate + uracil (EC 2.4.2.3, 2.4.2.2)
   enzyme: 2'-deoxyuridine phosphorylase [Homo sapiens], encoded by TYMP (P19971); located in extracellular space
   enzyme: 2'-deoxyuridine phosphorylase [Geobacillus stearothermophilus], encoded by pdp (P77836)
   enzyme: deoxyuridine phosphorylase [Homo sapiens], encoded by UPP1 (Q16831)
   enzyme: uracil phosphorylase [Escherichia coli], encoded by deoA (b4382); located in cytosol
   follows step 1

Genes (9): deoA, ppnP, TYMP, pdp, CDD1, cdd, CDA1, CDA, UPP1

Pathway name: pyrimidine deoxyribonucleosides degradation

Identifier: PWY-7181
Pathway class: Pyrimidine Deoxyribonucleoside Degradation
Part of: superpathway of pyrimidine deoxyribonucleosides degradation
Linked pathways: 2-deoxy-α-D-ribose 1-phosphate -> 2-deoxy-alpha-D-ribose 1-phosphate degradation
Expected taxonomic range: Metazoa; Archaea; Bacteria
